Organism: Escherichia coli
Category: Metabolite Pathway / Metabolic

## Reactions
1. D-Glyceraldehyde 3-phosphate + Hydrogen Ion + Pyruvic acid => Carbon dioxide + 1-Deoxy-D-xylulose 5-phosphate; catalysed by 1-deoxyxylulose-5-phosphate synthase (dxs)
2. L-Tyrosine + NADPH + S-Adenosylmethionine => Dehydroglycine + NADP + Hydrogen Ion + 5'-Deoxyadenosine + 4-Methylcatechol + L-Methionine; catalysed by Dehydroglycine synthase (thiH)
3. Dehydroglycine + a thiocarboxy-[ThiS-Protein] + 1-Deoxy-D-xylulose 5-phosphate => 2 Water + 2-((2R,5Z)-2-Carboxy-4-methylthiazol-5(2H)-ylidene)ethyl phosphate + a ThiS sulfur-carrier protein; catalysed by thiazole synthase (thiH, thiG); EC 2.8.1.10

## Linked pathways
Tyrosine Biosynthesis (SMP0000826) via L-Tyrosine; Thiamin Diphosphate Biosynthesis (SMP0002042) via 2-((2R,5Z)-2-Carboxy-4-methylthiazol-5(2H)-ylidene)ethyl phosphate

## Proteins
Dehydroglycine synthase (thiH, P30140); Thiazole synthase (thiG, P30139); 1-deoxy-D-xylulose-5-phosphate synthase (dxs, P77488)

## Metabolites
1-Deoxy-D-xylulose 5-phosphate; 2-((2R,5Z)-2-Carboxy-4-methylthiazol-5(2H)-ylidene)ethyl phosphate; 4-Methylcatechol; 5'-Deoxyadenosine; Carbon dioxide; D-Glyceraldehyde 3-phosphate; Dehydroglycine; Hydrogen Ion; L-Methionine; L-Tyrosine; NADP; NADPH; Pyruvic acid; S-Adenosylmethionine; Water; a ThiS sulfur-carrier protein; a thiocarboxy-[ThiS-Protein]

## Description
This pathway demonstrate the biosynthesis of thiazole moiety in E.coli K-12 strain and Salmonella enterica serovar Typhimurium. L-Tyrosine is generated from tyrosine biosynthesis. With S-Adenosylmethionine and NADPH, L-Tyrosine can be catalyzed into four different small molecules: 4-methylcatechol, dehydroglycine, 5'-deoxyadenosine and L-methionine as well as NADP by dehydroglycine synthase (encoded by thiH gene). Meanwhile, 1-deoxyxylulose-5-phosphate synthase (encoded by dxs gene) catalyzes pyruvic acid and D-Glyceraldehyde 3-phosphate into 1-Deoxy-D-xylulose 5-phosphate. The final reaction of the pathway is facilitated by thiazole synthase (encoded by thiG and thiH), which require a thiocarboxy-[ThiS-Protein], 1-deoxy-D-xylulose 5-phosphate and 2-iminoacetate to form 2-((2R,5Z)-2-Carboxy-4-methylthiazol-5(2H)-ylidene)ethyl phosphate for Thiamin Diphosphate Biosynthesis, as well as a ThiS sulfur-carrier protein and water.

## References
PMID 9632726, PMID 8432721, PMID 8265357, PMID 9278503, PMID 9482846, PMID 16738553

Pathway: Thiazole Biosynthesis I (SMP0002055, PW002041)